Reaction: 2-Oxoadipate + L-Kynurenine <-> Unknown + 4-(2-Aminophenyl)-2,4-dioxobutanoate (SABIO-RK)

Homo sapiens: kynurenine---oxoglutarate transaminase (EC 2.6.1.7), AADAT (Q8N5Z0). Source: Substrate specificity and structure of human aminoadipate aminotransferase/kynurenine aminotransferase II (PMID 18620547).
  2-Oxoadipate + L-Kynurenine => 4-(2-Aminophenyl)-2,4-dioxobutanoate + Unknown; cofactor Pyridoxal phosphate; rate law Michaelis-Menten; recombinant; pH 7.4, 37 °C; kcat 4.838 ± 0.5 s^-1, concentration(2-Oxoadipate) 0.00047 to 0.06 M, concentration(L-Kynurenine) 0.01 M, concentration(Pyridoxal phosphate) 4e-05 M, concentration(unknown compound) 0.04 mg/ml, kcat/Km(2-Oxoadipate) 231.7 M^-1 s^-1, Km(2-Oxoadipate) 0.0209 ± 0.005 M